EC 1.4.3.4: monoamine oxidase (BRENDA) (part 4 of 32)

Substrates and products (continued):
- 1-methyl-4-phenyl-1,2,3,6-tetrahydropyridine + H2O + O2 -> ?; Homo sapiens, Bos taurus, Mus musculus [Ramsay 1991a, Ramsay 1991b, Vintem 2005, Petzer 2009, Chimenti 2009a]
- 1-methyl-4-phenyl-1,2,3,6-tetrahydropyridine + O2 -> 1-methyl-4-phenyl-2,3-dihydropyridinium + H2O2; Papio hamadryas [Ogunrombi 2008]
- 1-methyl-4-phenyl-1,2,5,6-tetrahydropyridine + H2O + O2 -> ?; Danio rerio [Anichtchik 2006]
- 1-methylhistamine + H2O + O2 -> 1-methyl-1H-imidazol-4-ylacetaldehyde + NH3 + H2O2 (reaction with MAO-B at 1 mM substrate, no activity at 0.1 mM substrate); Rattus norvegicus [Ochiai 2006]
- 1-methylhistamine + H2O + O2 -> ? (reaction with MAO-A at 1 mM substrate, no activity at 0.1 mM substrate); Rattus norvegicus [Ochiai 2006]
- 1-methylhistamine + O2 + H2O -> 1-methyl-1H-imidazol-4-ylacetaldehyde + NH3 + H2O2; Rattus norvegicus [Ochiai 2006]
- 1-phenylbut-3-en-1-amine + H2O + O2 -> 1-phenylbut-3-en-1-one + NH3 + H2O2 (5% relative activity, enzyme variant D9); Aspergillus niger [Herter 2018]
- 1-phenylethan-1-amine + H2O + O2 -> 1-phenylethan-1-one + NH3 + H2O2 (100% relative activity, enzyme variant D9); Aspergillus niger [Herter 2018]
- 1-phenylpropan-1-amine + H2O + O2 -> 1-phenylpropan-1-one + NH3 + H2O2 (34% relative activity, enzyme variant D9); Aspergillus niger [Herter 2018]
- 1-phenylpropan-2-amine + H2O + O2 -> 1-phenylpropan-2-one+ NH3 + H2O2 (22% relative activity, enzyme variant D9); Aspergillus niger [Herter 2018]
- 2 1-methyl-4-phenyl-1,2,3,6-tetrahydropyridine + 2 H2O + 3 O2 -> 1-methyl-4-phenyl-2,3-dihydropyridinium + 1-methyl-4-phenylpyridinium + 4 H2O2 (activation of the neurotoxin to neurotoxic pyridinium cations); Homo sapiens [BRENDA reference 712076]
- 2,3-dihydro-1H-benzo[b]cyclopenta[d]thiophen-1-amine + H2O + O2 -> 2,3-dihydro-1H-benzo[b]cyclopenta[d]thiophen-1-one + NH3 + H2O2 (12% relative activity, enzyme variant D9); Aspergillus niger [Herter 2018]
- 2,3-dihydro-1H-inden-1-amine + H2O + O2 -> 2,3-dihydro-1H-inden-1-one + NH3 + H2O2 (199% relative activity, enzyme variant D9); Aspergillus niger [Herter 2018]
- 2,3-dihydro-1H-inden-1-one + NH3 + H2O2 -> 2,3-dihydro-1H-inden-1-amine + H2O + O2 (165% relative activity, enzyme variant D11); Aspergillus niger [Herter 2018]
- 2,3-dihydro-7-azaindole + H2O + O2 -> ?; Aspergillus niger [Rios-Solis 2015]
- 2-azabicyclo(2.2.1)hept-5-ene-3-one + H2O + O2 -> ?; Aspergillus niger [Rios-Solis 2015]
- 2-chlorobenzylamine + H2O + O2 <=> 2-chlorobenzaldehyde + NH3 + H2O2; Sus scrofa [Lindström 1974]
- 2-methyl-1,2,3,4-tetrahydronaphthalen-1-amine + H2O + O2 -> 2-methyl-1,2,3,4-tetrahydronaphthalen-1-one + NH3 + H2O2 (4% relative activity, enzyme variant D9); Aspergillus niger [Herter 2018]
- 2-phenyl-pyrroline + H2O + O2 -> ? + H2O2; Aspergillus niger [Li 2017]
- 2-phenylethylamine + H2O + O2 -> 2-phenylacetaldehyde + NH3 + H2O2 (the enzyme shows high substrate specificity for phenethylamine (100% activity)); Avena sativa [Zhang 2012]
- 2-phenylethylamine + H2O + O2 -> 2-phenylethanal + NH3 + H2O2; Aspergillus niger, Homo sapiens, Bos taurus, Rattus norvegicus, Rattus norvegicus MAO-A, Sus scrofa, Gallus gallus, Oryctolagus cuniculus, Macaca fuscata, Danio rerio, Pusa hispida ladogensis, Lampetra fluviatilis, Huso huso, Acipenser gueldenstaedtii, Acipenser persicus, Acipenser stellatus, Katsuwonus pelamis, Oncorhynchus keta [Schilling 1995, Li 2002, Nandigama 2001, Ramsay 1991a, Ma 2002, Tipton 1971, Houslay 1974, Stadt 1982, McCauley 1978, Inagaki 1986, Balsa 1989, Husain 1982, Lindström 1974, Nicotra 2002, Egashira 2003, Guimaraes 2003, Li 2006, Wang 2009b, Arslan 2010, McDonald 2010, Basova 2013a, Yagodina 2013a, Yagodina 2013b, Basova 2013b, Basova 2015]
- 2-phenylethylamine + H2O + O2 -> 2-phenylethanal + NH3 + H2O2 (9% activity compared to n-propylamine); Narcissus tazetta [Cui 2013]
- 2-phenylethylamine + H2O + O2 -> 2-phenylethanal + NH3 + H2O2 (MAO-B selective substrate); Homo sapiens, Rattus norvegicus, Bos taurus [Pearce 1983, Youdim 1987, Roth 1980, Salach 1979]
- 2-phenylethylamine + H2O + O2 -> 2-phenylethanal + NH3 + H2O2 (proposed pathways for amine oxidation: the amine substrate may bind to oxidised enzyme (E/FADox), leading to the release of product imine via a binary (1) or ternary (2) pathway. The relative contributions of these pathways cannot be determined directly by steady-state approaches. In following pathway 1, the unoccupied reduced enzyme (E/FADred) is generated, to which substrate may also bind. Reoxidation of the E/FADredS species (pathway 3) bypasses direct regeneration of E/FADox, with the consequence that imine released subsequent to this step, whether through the binary or ternary pathways leading from E/FADredimine, is a product of substrate binding to a second enzyme species); Homo sapiens [Ramsay 2011]
- 2-phenylethylamine + H2O + O2 -> 2-phenylethanal + NH3 + H2O2 (reaction with MAO-A); Rattus norvegicus [Ochiai 2006]
- 2-phenylethylamine + H2O + O2 -> 2-phenylethanal + NH3 + H2O2 (reaction with MAO-B); Rattus norvegicus [Ochiai 2006]
- 3,4-dihydro-2H-1-benzopyran-4-amine + H2O + O2 -> 2,3-dihydro-4H-1-benzopyran-4-one + NH3 + H2O2 (22% relative activity, enzyme variant D9); Aspergillus niger [Herter 2018]
- 3-(2,3-dihydro-1H-indole-1-yl)propan-1-amine + H2O + O2 -> 2,3,4,10-tetrahydropyrimido[1,2-a]indole + NH3 + H2O2; Aspergillus niger [Rios-Solis 2015]
- 3-(2,3-dihydro-1H-indole-1-yl)propan-1-amine + H2O + O2 -> ?; Aspergillus niger [Rios-Solis 2015]
- 3-(4-(3-aminopropoxy)butoxy)-N-(thiophen-2-ylmethyl)propan-1-amine + H2O + O2 -> 3-(4-[3-[(thiophen-2-ylmethyl)amino]propoxy]butoxy)propanal + NH3 + H2O2; Homo sapiens [Bonaiuto 2013]
- 3-azabicyclo[3,3,0]octane + H2O + O2 -> 3-azabicyclo-[3,3,0]oct-2-ene + NH3 + H2O2; Aspergillus niger [Rios-Solis 2015]
- 3-chlorobenzylamine + H2O + O2 <=> 3-chlorobenzaldehyde + NH3 + H2O2; Sus scrofa [Lindström 1974]
- 3-hydroxypiperidine + H2O + O2 -> ?; Aspergillus niger [Rios-Solis 2015]
- 3-methyl-6-phenyl-3-aza-bicyclo[4.1.0]heptane + H2O + O2 -> ? (MAO-B selective substrate, no activity with MAO-A); Papio hamadryas [Rimoldi 2005]
- 3-methylbenzylamine + H2O + O2 <=> 3-methylbenzaldehyde + NH3 + H2O2; Sus scrofa [Lindström 1974]
- 3-phenyl-3-pyrroline + H2O + O2 -> 4-phenyl-2H-pyrrole + ? (product: 4-phenyl-2H-pyrrole rapidly tautomerizes to 5-phenyl-2H-pyrrole); Bos taurus [Lee 2002]
- 3-phenylpropylamine + H2O + O2 -> 3-phenylpropanal + NH3 + H2O2; Sus scrofa [Lindström 1974]
- 3-pyrroline + 2,4,5-trihydroxyphenylalanine quinone + H2O + O2 -> ? + H2O2 + NH3 (3-pyrrolines are mechanism-based inactivators of the quinone-dependent amine oxidases but only substrates of the flavin-dependent amine oxidases); Bos taurus [Lee 2002]
- 4-aminomethylpyridine dihydrochloride + H2O + O2 -> ? (3% substrate activity of 1 mM 4-aminomethylpyridine dihydrochloride as percentage of the activity of the best substrate (serotonin, 1 mM) for various amine oxidases); Rattus norvegicus [Bertini 2005]
- 4-aminomethylpyridine dihydrochloride + H2O + O2 -> ? (4% substrate activity of 1 mM 4-aminomethylpyridine dihydrochloride as percentage of the activity of the best substrate (1 mM) for various amine oxidases); Rattus norvegicus [Bertini 2005]
- 4-benzyl-1-cyclopropyl-1,2,3,6-tetrahydropyridine + H2O + O2 <=> ?; Bos taurus [Kuttab 1994]
- 4-bromo-2,3-dihydro-1H-inden-1-amine + H2O + O2 -> 4-bromo-2,3-dihydro-1H-inden-1-one + NH3 + H2O2 (4% relative activity, enzyme variant D9); Aspergillus niger [Herter 2018]
- 4-carboxybenzylamine + H2O + O2 -> ?; Danio rerio [Aldeco 2011]
- 4-chloro-2,3-dihydro-1H-inden-1-amine + H2O + O2 -> 4-chloro-2,3-dihydro-1H-inden-1-one + NH3 + H2O2 (3% relative activity, enzyme variant D9); Aspergillus niger [Herter 2018]
- 4-chlorobenzylamine + H2O + O2 <=> 4-chlorobenzaldehyde + NH3 + H2O2; Sus scrofa [Lindström 1974]
- 4-dimethylaminophenethylamine + H2O + O2 -> ? (substrate of MAO-B); Rattus norvegicus [Vilches-Herrera 2009]
- 4-fluoro-2,3-dihydro-1H-inden-1-amine + H2O + O2 -> 4-fluoro-2,3-dihydro-1H-inden-1-one + NH3 + H2O2 (101% relative activity, enzyme variant D9); Aspergillus niger [Herter 2018]
- 4-hydroxy-3-methoxy-2-phenylethylamine + H2O + O2 <=> ?; Rattus norvegicus [Houslay 1974]
- 4-methoxy-2-phenylethylamine + H2O + O2 <=> ?; Rattus norvegicus [Houslay 1974]
- 4-methyl-1,2,3,4-tetrahydronaphthalen-1-amine + H2O + O2 -> 4-methyl-1,2,3,4-tetrahydronaphthalen-1-one + NH3 + H2O2 (5% relative activity, enzyme variant D9); Aspergillus niger [Herter 2018]
- 4-methylpentan-2-amine + H2O + O2 -> 4-methylpentan-2-one + NH3 + H2O2 (69% relative activity, enzyme variant D9); Aspergillus niger [Herter 2018]
- 4-phenylbutylamine + H2O + O2 -> 4-phenylbutanal + NH3 + H2O2 (proposed pathways for amine oxidation: the amine substrate may bind to oxidised enzyme (E/FADox), leading to the release of product imine via a binary (1) or ternary (2) pathway. The relative contributions of these pathways cannot be determined directly by steady-state approaches. In following pathway 1, the unoccupied reduced enzyme (E/FADred) is generated, to which substrate may also bind. Reoxidation of the E/FADredS species (pathway 3) bypasses direct regeneration of E/FADox, with the consequence that imine released subsequent to this step, whether through the binary or ternary pathways leading from E/FADredimine, is a product of substrate binding to a second enzyme species); Homo sapiens [Ramsay 2011]
- 4-phenylbutylamine + H2O + O2 -> ?; Danio rerio [Aldeco 2011]
- 4-tyramine + H2O + O2 -> (4-hydroxyphenyl)acetaldehyde + NH3 + H2O2; Homo sapiens, Rattus norvegicus, Huso huso, Acipenser gueldenstaedtii, Acipenser persicus, Acipenser stellatus, Katsuwonus pelamis, Oncorhynchus keta [Mathew 2015, Sun 2013, Sergutina 2016, Koc 2014, Yagodina 2013b, Basova 2013b, Basova 2015]
- 4-tyramine + H2O + O2 -> (4-hydroxyphenyl)acetaldehyde + NH3 + H2O2 (substrate for isoform MAO A); Homo sapiens [Bonaiuto 2013]
- 4-tyramine + H2O + O2 -> 2-(4-hydroxyphenyl)acetaldehyde + NH3 + H2O2; Homo sapiens, Rattus norvegicus [Tzvetkov 2017]
- 4-tyramine + H2O + O2 -> 4-hydroxyphenylacetaldehyde + NH3 + H2O2; Homo sapiens [Goren 2010, Chimenti 2009a, Chimenti 2009b]
- 4-tyramine + H2O + O2 -> 4-hydroxyphenylacetaldehyde + NH3 + H2O2 (substrate for both hMAO-A and hMAO-B); Homo sapiens [Chimenti 2010b]
- 4-tyramine + H2O + O2 -> ?; Homo sapiens [Maccioni 2010]
- 4-tyramine + H2O + O2 -> ? (substrate for both hMAO-A and hMAO-B); Homo sapiens [Chimenti 2010a]
- 5,6-dihydro-4H-cyclopenta[b]thiophen-4-amine + H2O + O2 -> 6-dihydro-4H-cyclopenta[b]thiophen-4-one + NH3 + H2O2 (33% relative activity, enzyme variant D9); Aspergillus niger [Herter 2018]
- 5-amino-5,6,7,8-tetrahydronaphthalene-2-carbonitrile + H2O + O2 -> 5-oxo-5,6,7,8-tetrahydronaphthalene-2-carbonitrile + NH3 + H2O2 (103% relative activity, enzyme variant D9); Aspergillus niger [Herter 2018]
- 5-aminobenzimidazole + H2O + O2 -> ?; Aspergillus niger [Rios-Solis 2015]
- 5-fluoro-2,3-dihydro-1H-inden-1-amine + H2O + O2 -> 5-fluoro-2,3-dihydro-1H-inden-1-one + NH3 + H2O2 (242% relative activity, enzyme variant D9); Aspergillus niger [Herter 2018]
- 5-hydroxytryptamine + H2O + O2 -> ?; Rattus norvegicus [Dar 2005]
- 5-methoxy-N,N-dimethyltryptamine + H2O + O2 -> ? (i.e. 5-MeO-DMT, a psychoactive indolealkylamine drug found in a variety of plant preparations, e.g. Virola snuffs and Ayahuasca, and venom of psychoactive toads, e.g. Colorado River Bufo alvarius); Mus musculus, Homo sapiens [Shen 2010]
- 5-methyl-2,3-dihydro-1H-inden-1-amine + H2O + O2 -> 5-methyl-2,3-dihydro-1H-inden-1-one + NH3 + H2O2 (61% relative activity, enzyme variant D9); Aspergillus niger [Herter 2018]
- 5-methyl-4,5,6,7-tetrahydro-1-benzofuran-4-amine + H2O + O2 -> 5-methyl-4,5,6,7-tetrahydro-1-benzofuran-4-one + NH3 + H2O2 (214% relative activity, enzyme variant D9); Aspergillus niger [Herter 2018]
- 5-methyl-6,7,8,9-tetrahydro-5H-benzo[7]annulene + H2O + O2 -> 6,7,8,9-tetrahydro-5H-benzo[7]annulen-5-one + methylamine + H2O2 (6% relative activity, enzyme variant D9); Aspergillus niger [Herter 2018]
- 5-methylindoline + H2O + O2 -> ?; Aspergillus niger [Rios-Solis 2015]
- 6-chloro-2,3-dihydro-1H-inden-1-amine + H2O + O2 -> 6-chloro-2,3-dihydro-1H-inden-1-one + NH3 + H2O2 (103% relative activity, enzyme variant D9); Aspergillus niger [Herter 2018]
- 6-fluoro-1,2,3,4-tetrahydronaphthalen-1-amine + H2O + O2 -> 6-fluoro-1,2,3,4-tetrahydronaphthalen-1-one + NH3 + H2O2 (155% relative activity, enzyme variant D9); Aspergillus niger [Herter 2018]
- 6-fluoro-2,3-dihydro-1H-inden-1-amine + H2O + O2 -> 6-fluoro-2,3-dihydro-1H-inden-1-one + NH3 + H2O2 (143% relative activity, enzyme variant D9); Aspergillus niger [Herter 2018]
- 6-methoxy-1,2,3,4-tetrahydronaphthalen-1-amine + H2O + O2 -> 6-methoxy-1,2,3,4-tetrahydronaphthalen-1-one + NH3 + H2O2 (49% relative activity, enzyme variant D9); Aspergillus niger [Herter 2018]
- 6-methylhept-1-en-4-amine + H2O + O2 -> 6-methylhept-1-en-4-one + NH3 + H2O2 (27% relative activity, enzyme variant D9); Aspergillus niger [Herter 2018]
- 7-fluoro-1,2,3,4-tetrahydronaphthalen-1-amine + H2O + O2 -> 7-fluoro-1,2,3,4-tetrahydronaphthalen-1-one + NH3 + H2O2 (90% relative activity, enzyme variant D9); Aspergillus niger [Herter 2018]
- 7-methyl-1,2,3,4-tetrahydronaphthalen-1-amine + H2O + O2 -> 7-methyl-1,2,3,4-tetrahydronaphthalen-1-one + NH3 + H2O2 (39% relative activity, enzyme variant D9); Aspergillus niger [Herter 2018]
- 7-methyl-6,7,8,9-tetrahydro-5H-benzo[7]annulen-5-amine + H2O + O2 -> 7-methyl-6,7,8,9-tetrahydro-5H-benzo[7]annulen-5-one + NH3 + H2O2 (14% relative activity, enzyme variant D9); Aspergillus niger [Herter 2018]
- alpha-methylbenzylamine + H2O + O2 <=> alpha-methylbenzaldehyde + NH3 + H2O2; Sus scrofa [Lindström 1974]
- amylamine + H2O + O2 <=> ?; Sus scrofa [Lindström 1974]
- benzyl-2-azabicyclo[3.3.0]octane-3 carboxylate + H2O + O2 -> ?; Aspergillus niger [Rios-Solis 2015]
- benzylamine + H2O + O2 -> benzaldehyde + NH3 + H2O2; Aspergillus niger, Bos taurus, Homo sapiens, Sus scrofa, Rattus norvegicus, Papio hamadryas, Ovis aries, Capra hircus, Equus caballus, Camelus bactrianus, Neogale vison, Danio rerio, Pusa hispida ladogensis, Huso huso, Acipenser gueldenstaedtii, Acipenser persicus, Acipenser stellatus, Katsuwonus pelamis, Oncorhynchus keta [Schilling 1995, Erwin 1967, Newton-Vinson 2000, Ramsay 1991a, Oreland 1971, Tipton 1971, Tipton 1973, Suzuki 1972, Houslay 1974, Norstrand 1973, Dennick 1977, McCauley 1978, Inagaki 1986, Balsa 1989, Dugal 1977, Husain 1982, Lindström 1974, Roth 1980, Ucar 2002, Li 2006, Vintem 2005, Vlok 2006, Upadhyay 2008a, Dunkel 2008, Chimenti 2007]
- benzylamine + H2O + O2 -> benzaldehyde + NH3 + H2O2; further papers [Wang 2007, ORourke 2008, Ramadan 2007, Carpene 2007, Al-Wabel 2008, Upadhyay 2008b, Wang 2009b, Iagodina 2008, McDonald 2010, Aldeco 2011, Milczek 2011, Basova 2013a, Koc 2014, Yagodina 2013b, Basova 2013b, Basova 2015]
- benzylamine + H2O + O2 -> benzaldehyde + NH3 + H2O2 (11% activity compared to tyramine); Pelophylax ridibundus [Yagodina 2010]
- benzylamine + H2O + O2 -> benzaldehyde + NH3 + H2O2 (32% activity compared to tyramine); Rana temporaria [Yagodina 2010]
- benzylamine + H2O + O2 -> benzaldehyde + NH3 + H2O2 (60% activity compared to 2-phenylethylamine); Avena sativa [Zhang 2012]
- benzylamine + H2O + O2 -> benzaldehyde + NH3 + H2O2 (74% activity compared to n-propylamine); Narcissus tazetta [Cui 2013]
- benzylamine + H2O + O2 -> benzaldehyde + NH3 + H2O2 (MAO-A); Homo sapiens [Dunn 2008, Wang 2009a]
- benzylamine + H2O + O2 -> benzaldehyde + NH3 + H2O2 (MAO-B selective substrate); Rattus norvegicus, Bos taurus [Youdim 1987, Salach 1979]
- benzylamine + H2O + O2 -> benzaldehyde + NH3 + H2O2 (analogs); Homo sapiens [Nandigama 2001]
- benzylamine + H2O + O2 -> benzaldehyde + NH3 + H2O2 (insights into the interactions that take place on activation of the amine substrate by the aromatic cage residues in MAO-B Tyr398 and Try435); Homo sapiens [Akyuez 2007]
- benzylamine + H2O + O2 -> benzaldehyde + NH3 + H2O2 (monoamine oxidase B); Ovis aries, Equus caballus, Homo sapiens, Rattus norvegicus, Mus musculus, Bos taurus [Hubalek 2005, Palaska 2008]
- benzylamine + H2O + O2 -> benzaldehyde + NH3 + H2O2 (proposed pathways for amine oxidation: the amine substrate may bind to oxidised enzyme (E/FADox), leading to the release of product imine via a binary (1) or ternary (2) pathway. The relative contributions of these pathways cannot be determined directly by steady-state approaches. In following pathway 1, the unoccupied reduced enzyme (E/FADred) is generated, to which substrate may also bind. Reoxidation of the E/FADredS species (pathway 3) bypasses direct regeneration of E/FADox, with the consequence that imine released subsequent to this step, whether through the binary or ternary pathways leading from E/FADredimine, is a product of substrate binding to a second enzyme species); Homo sapiens [Ramsay 2011]
- benzylamine + H2O + O2 -> benzaldehyde + NH3 + H2O2 (reaction with MAO-A); Rattus norvegicus [Ochiai 2006]
- benzylamine + H2O + O2 -> benzaldehyde + NH3 + H2O2 (reaction with MAO-B); Rattus norvegicus [Ochiai 2006]
- benzylamine + H2O + O2 -> benzaldehyde + NH3 + H2O2 (substrate for isoform MAO B); Homo sapiens [Bonaiuto 2013]
- benzylamine + O2 + H2O -> benzaldehyde + NH3 + H2O2; Rattus norvegicus [Ochiai 2006]
- beta-phenylethylamine + H2O + O2 -> 2-phenylethanal + NH3 + H2O2; Rattus norvegicus, Neogale vison [Iagodina 2008]
- beta-phenylethylamine + H2O + O2 -> beta-phenylethanal + NH3 + H2O2; Rattus norvegicus [Bertini 2005]
- beta-phenylethylamine + O2 + H2O -> beta-phenylethanal + NH3 + H2O2; Rattus norvegicus [Ochiai 2006]
- bicyclo[4.2.0]octa-1,3,5-trien-7-amine + H2O + O2 -> bicyclo[4.2.0]octa-1,3,5-trien-7-one + NH3 + H2O2 (12% relative activity, enzyme variant D9); Aspergillus niger [Herter 2018]
- butan-2-amine + H2O + O2 -> butan-2-one + NH3 + H2O2 (67% relative activity, enzyme variant D9); Aspergillus niger [Herter 2018]
- cis-8-azabicyclo[4.3.0]nonane + H2O + O2 -> ?; Aspergillus niger [Rios-Solis 2015]
- decahydroquinoline + H2O + O2 -> ?; Aspergillus niger [Rios-Solis 2015]

References:
[Schilling 1995] Schilling, B.; Lerch, K. Amine oxidases from Aspergillus niger: identification of a novel flavin-dependent enzyme (1995), Biochim. Biophys. Acta, 1243, 529-537.
[Erwin 1967] Erwin, V.G.; Hellerman, L. Mitochondrial monoamine oxidase. I. Purification and characterization of the bovine kidney enzyme (1967), J. Biol. Chem., 242, 4230-4238.
[Newton-Vinson 2000] Newton-Vinson, P.; Hubalek, F.; Edmondson, D.E. High-level expression of human liver monoamine oxidase B in Pichia pastoris (2000), Protein Expr. Purif., 20, 334-345.
[Li 2002] Li, M.; Hubalek, F.; Newton-Vinson, P.; Edmondson, D.E. High-level expression of human liver monoamine oxidase A in Pichia pastoris: comparison with the enzyme expressed in Saccharomyces cerevisiae (2002), Protein Expr. Purif., 24, 152-162.
[Nandigama 2001] Nandigama, R.K.; Miller, J.R.; Edmondson, D.E. Loss of serotonin oxidation as a component of the altered substrate specificity in the Y444F mutant of recombinant human liver MAO A (2001), Biochemistry, 40, 14839-14846.
[Ramsay 1991a] Ramsay, R.R.; Singer, T.P. The kinetic mechanisms of monoamine oxidases A and B (1991), Biochem. Soc. Trans., 19, 219-223.
[Ma 2002] Ma, J.; Ito, A. Tyrosine residues near the FAD binding site are critical for FAD binding and for the maintenance of the stable and active conformation of rat monoamine oxidase A (2002), J. Biochem., 131, 107-111.
[Oreland 1971] Oreland, L. Purification and properties of pig liver mitochondrial monoamine oxidase (1971), Arch. Biochem. Biophys., 146, 410-412.
[Tipton 1971] Tipton, K.F.; Spires, I.P.C. The kinetics of phenethylhydrazine oxidation by monoamine oxidase (1971), Biochem. J., 125, 521-524.
[Tipton 1973] Tipton, M.F.; Houslay, M.D.; Garrett, N.J. Rapid screening assay for revertants derived from MSV-transformed cells (1973), Nature, 246, 213-214.
[Suzuki 1972] Suzuki, H.; Ogura, Y.; Yamada, H. Kinetic studies on the amine oxidase reaction (1972), J. Biochem., 72, 703-712.
[Houslay 1974] Houslay, M.D.; Tipton, K.F. A kinetic evaluation of monoamine oxidase activity in rat liver mitochondrial outer membranes (1974), Biochem. J., 139, 645-652.
[Norstrand 1973] Norstrand, I.F.; Glantz, M.D. Purification and properties of human liver monoamine oxidase (1973), Arch. Biochem. Biophys., 158, 1-11.
[Dennick 1977] Dennick, R.G.; Mayer, R.J. Purification and immunochemical characterization of monoamine oxidase from rat and human liver (1977), Biochem. J., 161, 167-174.
[Pearce 1983] Pearce, L.B.; Roth, J.A. Human brain monoamine oxidase: solubilization and kinetics of inhibition by octylglucoside (1983), Arch. Biochem. Biophys., 224, 464-472.
[Stadt 1982] Stadt, M.A.; Banks, P.A.; Kobes, R.D. Purification of rat liver monoamine oxidase by octyl glucoside extraction and reconstitution (1982), Arch. Biochem. Biophys., 214, 223-230.
[McCauley 1978] McCauley, R. Properties of a monoamine oxidase from rat liver mitochondrial outer membranes (1978), Arch. Biochem. Biophys., 189, 8-13.
[Inagaki 1986] Inagaki, T.; Rao, N.A.; Yagi, K. Modulation by phospholipids of the activity of monoamine oxidase purified from pig liver (1986), J. Biochem., 100, 597-603.
[Balsa 1989] Balsa, M.D.; Gomez, N.; Unzeta, M. Characterization of monoamine oxidase activity present in human granulocytes and lymphocytes (1989), Biochim. Biophys. Acta, 992, 140-144.
[Dugal 1977] Dugal, B.S. Localization, purification and substrate specificity of monoamine oxidase (1977), Biochim. Biophys. Acta, 480, 56-69.
[Youdim 1987] Youdim, M.B.H.; Tenne, M. Assay and purification of liver monoamine oxidase (1987), Methods Enzymol., 142, 617-627.
[Ramsay 1991b] Ramsay, R.R. Kinetic mechanism of monoamine oxidase A (1991), Biochemistry, 30, 4624-4629.
[Husain 1982] Husain, M.; Edmondson, D.E.; Singer, T.P. Kinetic studies on the catalytic mechanism of liver monoamine oxidase (1982), Biochemistry, 21, 595-600.
[Lindström 1974] Lindström, A.; Olsson, B.; Petterson, G.; Szymanska, J. Kinetics of the interaction between pig-plasma benzylamine oxidase and various monoamines (1974), Eur. J. Biochem., 47, 99-105.
[Roth 1980] Roth, J.A.; Eddy, B.J. Kinetic properties of membrane-bound and Triton X-100-solubilized human brain monoamine oxidase (1980), Arch. Biochem. Biophys., 205, 260-266.
[Salach 1979] Salach, J.I. Monoamine oxidase from beef liver mitochondria: simplified isolation procedure, properties, and determination of its cysteinyl flavin content (1979), Arch. Biochem. Biophys., 192, 128-137.
[Kuttab 1994] Kuttab, S.; Kalgutkar, A.; Castagnoli, N.Jr. Mechanistic studies on the monoamine oxidase B catalyzed oxidation of 1,4-disubstituted tetrahydropyridines (1994), Chem. Res. Toxicol., 7, 740-744.
[Nicotra 2002] Nicotra, A.; Falasca, L.; Senatori, O.; Devirgiliis, L.C. Monoamine oxidase A and B activities in embryonic chick hepatocytes: differential regulation by retinoic acid (2002), Cell Biochem. Funct., 20, 87-94.
[Ucar 2002] Ucar, G. Substrate specificities of monoamine oxidase isoforms (2002), FABAD J. Pharm. Sci., 27, 149-156.
[Lee 2002] Lee, Y.; Ling, K.Q.; Lu, X.; Silverman, R.B.; Shepard, E.M.; Dooley, D.M.; Sayre, L.M. 3-Pyrrolines are mechanism-based inactivators of the quinone-dependent amine oxidases but only substrates of the flavin-dependent amine oxidases (2002), J. Am. Chem. Soc., 124, 12135-12143.
[Egashira 2003] Egashira, T.; Takayama, F.; Sakai, K. Inhibition by Zn2+ of A-form monoamine oxidase in monkey brain mitochondria (2003), J. Pharm. Sci., 91, 239-245.
[Guimaraes 2003] Guimaraes, J.T.; Vindis, C.; Soares-da-Silva, P.; Parini, A. Differential substrate specificity of monoamine oxidase in the rat heart and renal cortex (2003), Life Sci., 73, 955-967.
[Li 2006] Li, M.; Binda, C.; Mattevi, A.; Edmondson, D.E. Functional role of the "aromatic cage" in human monoamine oxidase B: structures and catalytic properties of Tyr435 mutant proteins (2006), Biochemistry, 45, 4775-4784.
[Ochiai 2006] Ochiai, Y.; Itoh, K.; Sakurai, E.; Adachi, M.; Tanaka, Y. Substrate selectivity of monoamine oxidase A, monoamine oxidase B, diamine oxidase, and semicarbazide-sensitive amine oxidase in COS-1 expression systems (2006), Biol. Pharm. Bull., 29, 2362-2366.
[Vintem 2005] Vintem, A.P.; Price, N.T.; Silverman, R.B.; Ramsay, R.R. Mutation of surface cysteine 374 to alanine in monoamine oxidase A alters substrate turnover and inactivation by cyclopropylamines (2005), Bioorg. Med. Chem., 13, 3487-3495.
[Rimoldi 2005] Rimoldi, J.M.; Puppali, S.G.; Isin, E.; Bissel, P.; Khalil, A.; Castagnoli, N. A novel and selective monoamine oxidase B substrate (2005), Bioorg. Med. Chem., 13, 5808-5813.
[Vlok 2006] Vlok, N.; Malan, S.F.; Castagnoli, N.; Bergh, J.J.; Petzer, J.P. Inhibition of monoamine oxidase B by analogues of the adenosine A2A receptor antagonist (E)-8-(3-chlorostyryl)caffeine (CSC) (2006), Bioorg. Med. Chem., 14, 3512-3521.
[Hubalek 2005] Hubalek, F.; Binda, C.; Khalil, A.; Li, M.; Mattevi, A.; Castagnoli, N.; Edmondson, D.E. Demonstration of isoleucine 199 as a structural determinant for the selective inhibition of human monoamine oxidase B by specific reversible inhibitors (2005), J. Biol. Chem., 280, 15761-15766.
[Anichtchik 2006] Anichtchik, O.; Sallinen, V.; Peitsaro, N.; Panula, P. Distinct structure and activity of monoamine oxidase in the brain of zebrafish (Danio rerio) (2006), J. Comp. Neurol., 498, 593-610.
[Dar 2005] Dar, A.; Khan, K.M.; Ateeq, H.S.; Khan, S.; Rahat, S.; Perveen, S.; Supuran, C.T. Inhibition of monoamine oxidase-A activity in rat brain by synthetic hydrazines: structure-activity relationship (SAR) (2005), J. Enzyme Inhib. Med. Chem., 20, 269-274.
[Bertini 2005] Bertini, V.; Buffoni, F.; Ignesti, G.; Picci, N.; Trombino, S.; Iemma, F.; Alfei, S.; Pocci, M.; Lucchesini, F.; De Munno, A. Alkylamino derivatives of 4-aminomethylpyridine as inhibitors of copper-containing amine oxidases (2005), J. Med. Chem., 48, 664-670.
[Palaska 2008] Palaska, E.; Aydin, F.; Ucar, G.; Erol, D. Synthesis and monoamine oxidase inhibitory activities of 1-thiocarbamoyl-3,5-diphenyl-4,5-dihydro-1H-pyrazole derivatives (2008), Arch. Pharm., 341, 209-215.
[Upadhyay 2008a] Upadhyay, A.K.; Wang, J.; Edmondson, D.E. Comparison of the structural properties of the active site cavities of human and rat monoamine oxidase A and B in their soluble and membrane-bound forms (2008), Biochemistry, 47, 526-536.
[Ogunrombi 2008] Ogunrombi, M.O.; Malan, S.F.; Terreblanche, G.; Castagnoli, N.; Bergh, J.J.; Petzer, J.P. Structure-activity relationships in the inhibition of monoamine oxidase B by 1-methyl-3-phenylpyrroles (2008), Bioorg. Med. Chem., 16, 2463-2472.
[Dunkel 2008] Dunkel, P.; Gelain, A.; Barlocco, D.; Haider, N.; Gyires, K.; Sperlagh, B.; Magyar, K.; Maccioni, E.; Fadda, A.; Matyus, P. Semicarbazide-sensitive amine oxidase/vascular adhesion protein 1: recent developments concerning substrates and inhibitors of a promising therapeutic target (2008), Curr. Med. Chem., 15, 1827-1839.
[Chimenti 2007] Chimenti, F.; Maccioni, E.; Secci, D.; Bolasco, A.; Chimenti, P.; Granese, A.; Befani, O.; Turini, P.; Alcaro, S.; Ortuso, F.; Cardia, M.C.; Distinto, S. Selective inhibitory activity against MAO and molecular modeling studies of 2-thiazolylhydrazone derivatives (2007), J. Med. Chem., 50, 707-712.
[Akyuez 2007] Akyuez, M.A.; Erdem, S.S.; Edmondson, D.E. The aromatic cage in the active site of monoamine oxidase B: effect on the structural and electronic properties of bound benzylamine and p-nitrobenzylamine (2007), J. Neural Transm., 114, 693-698.
[Wang 2007] Wang, J.; Edmondson, D.E. Do monomeric vs dimeric forms of MAO-A make a difference? A direct comparison of the catalytic properties of rat and human MAO-As (2007), J. Neural Transm., 114, 721-724.
[ORourke 2008] ORourke, A.M.; Wang, E.Y.; Miller, A.; Podar, E.M.; Scheyhing, K.; Huang, L.; Kessler, C.; Gao, H.; Ton-Nu, H.T.; Macdonald, M.T.; Jones, D.S.; Linnik, M.D. Anti-inflammatory effects of LJP 1586 [Z-3-fluoro-2-(4-methoxybenzyl)allylamine hydrochloride], an amine-based inhibitor of semicarbazide-sensitive amine oxidase activity (2008), J. Pharmacol. Exp. Ther., 324, 867-875.
[Ramadan 2007] Ramadan, Z.B.; Wrang, M.L.; Tipton, K.F. Species differences in the selective inhibition of monoamine oxidase (1-methyl-2-phenylethyl)hydrazine and its potentiation by cyanide (2007), Neurochem. Res., 32, 1783-1790.
[Carpene 2007] Carpene, C.; Iffiu-Soltesz, Z.; Bour, S.; Prevot, D.; Valet, P. Reduction of fat deposition by combined inhibition of monoamine oxidases and semicarbazide-sensitive amine oxidases in obese Zucker rats (2007), Pharmacol. Res., 56, 522-530.
[Al-Wabel 2008] Al-Wabel, N.A. Comparative activities of semicarbazide-sensitive amine oxidase (SSAO) in five domestic species (2008), Pol. J. Vet. Sci., 11, 63-66.
[Upadhyay 2008b] Upadhyay, A.K.; Edmondson, D.E. Characterization of detergent purified recombinant rat liver monoamine oxidase B expressed in Pichia pastoris (2008), Protein Expr. Purif., 59, 349-356.
[Vilches-Herrera 2009] Vilches-Herrera, M.; Miranda-Sepulveda, J.; Rebolledo-Fuentes, M.; Fierro, A.; Luehr, S.; Iturriaga-Vasquez, P.; Cassels, B.K.; Reyes-Parada, M. Naphthylisopropylamine and N-benzylamphetamine derivatives as monoamine oxidase inhibitors (2009), Bioorg. Med. Chem., 17, 2452-2460.
[Dunn 2008] Dunn, R.V.; Marshall, K.R.; Munro, A.W.; Scrutton, N.S. The pH dependence of kinetic isotope effects in monoamine oxidase A indicates stabilization of the neutral amine in the enzyme-substrate complex (2008), FEBS J., 275, 3850-3858.
[Wang 2009a] Wang, J.; Harris, J.; Mousseau, D.D.; Edmondson, D.E. Mutagenic probes of the role of Ser209 on the cavity shaping loop of human monoamine oxidase A (2009), FEBS J., 276, 4569-4581.
[Petzer 2009] Petzer, J.P.; Castagnoli, N.; Schwarzschild, M.A.; Chen, J.F.; Van der Schyf, C.J. Dual-target-directed drugs that block monoamine oxidase B and adenosine A(2A) receptors for Parkinsons disease (2009), Neurotherapeutics, 6, 141-151.
[Wang 2009b] Wang, J.; Edmondson, D.E. High-level expression and purification of rat monoamine oxidase A (MAO A) in Pichia pastoris: comparison with human MAO A (2009), Protein Expr. Purif., 70, 211-217.
[Iagodina 2008] Iagodina, O. Comparative study of catalytic properties of mink and rat liver monoamine oxidase (2008), Zh. Evol. Biokhim. Fiziol., 44, 570-576.
[Shen 2010] Shen, H.W.; Wu, C.; Jiang, X.L.; Yu, A.M. Effects of monoamine oxidase inhibitor and cytochrome P450 2D6 status on 5-methoxy-N,N-dimethyltryptamine metabolism and pharmacokinetics (2010), Biochem. Pharmacol., 80, 122-128.
[Chimenti 2010a] Chimenti, F.; Secci, D.; Bolasco, A.; Chimenti, P.; Granese, A.; Carradori, S.; Maccioni, E.; Cardia, M.C.; Yanez, M.; Orallo, F.; Alcaro, S.; Ortuso, F.; Cirilli, R.; Ferretti, R.; Distinto, S.; Kirchmair, J.; Langer, T. Synthesis, semipreparative HPLC separation, biological evaluation, and 3D-QSAR of hydrazothiazole derivatives as human monoamine oxidase B inhibitors (2010), Bioorg. Med. Chem., 18, 5063-5070.
[Chimenti 2010b] Chimenti, F.; Bolasco, A.; Secci, D.; Chimenti, P.; Granese, A.; Carradori, S.; Yanez, M.; Orallo, F.; Ortuso, F.; Alcaro, S. Investigations on the 2-thiazolylhydrazyne scaffold: synthesis and molecular modeling of selective human monoamine oxidase inhibitors (2010), Bioorg. Med. Chem., 18, 5715-5723.
[Maccioni 2010] Maccioni, E.; Alcaro, S.; Orallo, F.; Cardia, M.C.; Distinto, S.; Costa, G.; Yanez, M.; Sanna, M.L.; Vigo, S.; Meleddu, R.; Secci, D. Synthesis of new 3-aryl-4,5-dihydropyrazole-1-carbothioamide derivatives. An investigation on their ability to inhibit monoamine oxidase (2010), Eur. J. Med. Chem., 45, 4490-4498.
[BRENDA reference 712076] BRENDA reference 712076 
[Goren 2010] Goren, T.; Adar, L.; Sasson, N.; Weiss, Y.M. Clinical pharmacology tyramine challenge study to determine the selectivity of the monoamine oxidase type B (MAO-B) inhibitor rasagiline (2010), J. Clin. Pharmacol., 50, 1420-1428.
[Chimenti 2009a] Chimenti, F.; Secci, D.; Bolasco, A.; Chimenti, P.; Bizzarri, B.; Granese, A.; Carradori, S.; Yanez, M.; Orallo, F.; Ortuso, F.; Alcaro, S. Synthesis, molecular modeling, and selective inhibitory activity against human monoamine oxidases of 3-carboxamido-7-substituted coumarins (2009), J. Med. Chem., 52, 1935-1942.
[Chimenti 2009b] Chimenti, F.; Fioravanti, R.; Bolasco, A.; Chimenti, P.; Secci, D.; Rossi, F.; Yanez, M.; Orallo, F.; Ortuso, F.; Alcaro, S. Chalcones: a valid scaffold for monoamine oxidases inhibitors (2009), J. Med. Chem., 52, 2818-2824.
[Arslan 2010] Arslan, B.K.; Edmondson, D.E. Expression of zebrafish (Danio rerio) monoamine oxidase (MAO) in Pichia pastoris: purification and comparison with human MAO A and MAO B (2010), Protein Expr. Purif., 70, 290-297.
[Ramsay 2011] Ramsay, R.R.; Olivieri, A.; Holt, A. An improved approach to steady-state analysis of monoamine oxidases (2011), J. Neural Transm., 118, 1003-1019.
[McDonald 2010] McDonald, G.R.; Olivieri, A.; Ramsay, R.R.;, Holt, A. On the formation and nature of the imidazoline I2 binding site on human monoamine oxidase-B (2010), Pharmacol. Res., 62, 475-488.
[Zhang 2012] Zhang, Y.; Livingstone, J.; Hirasawa, E. Purification and characterisation of monoamine oxidase from Avena sativa (2012), Acta Physiol. Plant., 34, 1411-1419.
[Cui 2013] Cui, Z.; Zhang, Y.; Inoue, H.; Yogo, S.; Hirasawa, E. Purification and molecular analysis of a monoamine oxidase isolated from Narcissus tazetta (2013), Biosci. Biotechnol. Biochem., 77, 1728-1733.
[Aldeco 2011] Aldeco, M.; Arslan, B.K.; Edmondson, D.E. Catalytic and inhibitor binding properties of zebrafish monoamine oxidase (zMAO): comparisons with human MAO A and MAO B (2011), Comp. Biochem. Physiol. B, 159, 78-83.
[Milczek 2011] Milczek, E.M.; Binda, C.; Rovida, S.; Mattevi, A.; Edmondson, D.E. The gating residues Ile199 and Tyr326 in human monoamine oxidase B function in substrate and inhibitor recognition (2011), FEBS J., 278, 4860-4869.
[Yagodina 2010] Yagodina, O.; Basova, I. Comparative enzymological study of catalytic properties of liver monoamine oxidases in frogs (2010), J. Evol. Biochem. Physiol., 46, 350-356.
[Basova 2013a] Basova, I.; Yagodina, O. Reactivity of liver monoamine oxidase in the seal Phoca hispida ladogensis (2013), J. Evol. Biochem. Physiol., 49, 138-144.
[Yagodina 2013a] Yagodina, O.; Basova, I. Liver monoamine oxidase activity of the lamprey Lampetra fluviatilis. The substrate-inhibitor specificity (2013), J. Evol. Biochem. Physiol., 49, 53-58.
[Mathew 2015] Mathew, B.; Mathew, G.E.; Ucar, G.; Baysal, I.; Suresh, J.; Vilapurathu, J.K.; Prakasan, A.; Suresh, J.K.; Thomas, A. Development of fluorinated methoxylated chalcones as selective monoamine oxidase-B inhibitors Synthesis, biochemistry and molecular docking studies (2015), Bioorg. Chem., 62, 22-29 .
[Sun 2013] Sun, Y.; Chen, J.; Chen, X.; Huang, L.; Li, X. Inhibition of cholinesterase and monoamine oxidase-B activity by tacrine-homoisoflavonoid hybrids (2013), Bioorg. Med. Chem., 21, 7406-7417 .
[Sergutina 2016] Sergutina, A.V.; Rakhmanova, V.I. Differences in monoamine oxidase activity in the brain of Wistar and August rats with high and low locomotor activity a cytochemical study (2016), Bull. Exp. Biol. Med., 161, 211-214 .
[Koc 2014] Koc, G.?.; Tan, O.U.; Ucar, G.; Yildirim, E.; Erol, K.; Palaska, E. Synthesis and monoamine oxidase inhibitory activities of some 3-(4-fluorophenyl)-5-aryl-n-substituted-4,5-dihydro-(1H)-pyrazole-1-carbothioamide derivatives (2014), Drug Res., 64, 591-598 .
[Tzvetkov 2017] Tzvetkov, N.T.; Stammler, H.G.; Neumann, B.; Hristova, S.; Antonov, L.; Gastreich, M. Crystal structures, binding interactions, and ADME evaluation of brain penetrant N-substituted indazole-5-carboxamides as subnanomolar, selective monoamine oxidase B and dual MAO-A/B inhibitors (2017), Eur. J. Med. Chem., 127, 470-492 .
[Bonaiuto 2013] Bonaiuto, E.; Milelli, A.; Cozza, G.; Tumiatti, V.; Marchetti, C.; Agostinelli, E.; Fimognari, C.; Hrelia, P.; Minarini, A.; Di Paolo, M.L. Novel polyamine analogues from substrates towards potential inhibitors of monoamine oxidases (2013), Eur. J. Med. Chem., 70, 88-101 .
[Yagodina 2013b] Yagodina, O.; Basova, I. Comparative enzymologic study of catalytical properties of liver monoamine oxidases of sturgeon fish (2013), J. Evol. Biochem. Physiol., 49, 300-308 .
[Basova 2013b] Basova, I.; Yagodina, O. Enzymologic characteristics of monoamine oxidase from liver of the skipjack tuna Katsuwonus pelamis (2013), J. Evol. Biochem. Physiol., 49, 562-569 .
[Basova 2015] Basova, I.; Basova, N.; Yagodina, O. Catalytic properties of liver monoamine oxidase in the chum salmon Oncorhynchus keta (2015), J. Evol. Biochem. Physiol., 51, 370-377 .
[Rios-Solis 2015] Rios-Solis, L.; Mothia, B.; Yi, S.; Zhou, Y.; Micheletti, M.; Lye, G. High throughput screening of monoamine oxidase (MAO-N-D5) substrate selectivity and rapid kinetic model generation (2015), J. Mol. Catal. B, 120, 100-110 .
[Herter 2018] Herter, S.; Medina, F.; Wagschal, S.; Benhaaim, C.; Leipold, F.; Turner, N. Mapping the substrate scope of monoamine oxidase (MAO-N) as a synthetic tool for the enantioselective synthesis of chiral amines (2018), Bioorg. Med. Chem., 26, 1338-1346 .
[Li 2017] Li, G.; Yao, P.; Gong, R.; Li, J.; Liu, P.; Lonsdale, R.; Wu, Q.; Lin, J.; Zhu, D.; Reetz, M. Simultaneous engineering of an enzymes entrance tunnel and active site The case of monoamine oxidase MAO-N (2017), Chem. Sci., 8, 4093-4099 .